iS_1188: Valine, Leucine, and Isoleucine Metabolism
Organism: Shigella flexneri 2a str. 2457T
16 reactions and 16 genes.

1. Dihydroxy-acid dehydratase (2,3-dihydroxy-3-methylbutanoate) (DHAD1), EC 4.2.1.9
   (R)-2,3-Dihydroxy-3-methylbutanoate => 3-Methyl-2-oxobutanoate + H2O  (cytosol)
   Genes: ilvD

2. 2-isopropylmalate synthase (IPPS), EC 2.3.3.13
   3-Methyl-2-oxobutanoate + Acetyl-CoA + H2O => 3-Carboxy-3-hydroxy-4-methylpentanoate + CoA + H+  (cytosol)
   Genes: leuA

3. 2-isopropylmalate hydratase (IPPMIb), EC 4.2.1.33
   2-Isopropylmaleate + H2O <=> 3-Carboxy-3-hydroxy-4-methylpentanoate  (cytosol)
   Genes: leuD and leuC

4. Valine transaminase (VALTA), EC 2.6.1.42, 2.6.1.6
   2-Oxoglutarate + L-Valine <=> 3-Methyl-2-oxobutanoate + L-Glutamate  (cytosol)
   Genes: ilvE

5. Valine-pyruvate aminotransferase (VPAMTr_copy1), EC 2.6.1.66
   3-Methyl-2-oxobutanoate + L-Alanine <=> Pyruvate + L-Valine  (cytosol)
   Genes: avtA

6. 2-aceto-2-hydroxybutanoate synthase (ACHBS), EC 2.2.1.6
   2-Oxobutanoate + H+ + Pyruvate => (S)-2-Aceto-2-hydroxybutanoate + CO2  (cytosol)
   Genes: (ilvN and ilvB) or (ilvI and ilvH)

7. Ketol-acid reductoisomerase (2-Acetolactate) (KARA2), EC 1.1.1.86
   (S)-2-Aceto-2-hydroxybutanoate + H+ + NADPH <=> (R)-2,3-Dihydroxy-3-methylpentanoate + NADP+  (cytosol)
   Genes: ilvC

8. Dihydroxy-acid dehydratase (2,3-dihydroxy-3-methylpentanoate) (DHAD2), EC 4.2.1.9
   (R)-2,3-Dihydroxy-3-methylpentanoate => (S)-3-Methyl-2-oxopentanoate + H2O  (cytosol)
   Genes: ilvD

9. Isoleucine transaminase (ILETA), EC 2.6.1.42
   2-Oxoglutarate + L-Isoleucine <=> (S)-3-Methyl-2-oxopentanoate + L-Glutamate  (cytosol)
   Genes: ilvE

10. Leucine transaminase (irreversible) (LEUTAi), EC 2.6.1.42, 2.6.1.6, 2.6.1.67
   4-Methyl-2-oxopentanoate + L-Glutamate => 2-Oxoglutarate + L-Leucine  (cytosol)
   Genes: ilvE or tyrB

11. Acetolactate synthase (ACLS), EC 2.2.1.6
   H+ + 2 Pyruvate => (S)-2-Acetolactate + CO2  (cytosol)
   Genes: (ilvN and ilvB) or (ilvI and ilvH)

12. Ketol-acid reductoisomerase (2,3-dihydroxy-3-methylbutanoate) (KARA1), EC 1.1.1.86, 1.1.1.383
   (R)-2,3-Dihydroxy-3-methylbutanoate + NADP+ <=> (S)-2-Acetolactate + H+ + NADPH  (cytosol)
   Genes: ilvC

13. 3-isopropylmalate dehydrogenase (IPMD), EC 1.1.1.85
   3-Carboxy-2-hydroxy-4-methylpentanoate + NAD+ => 3-Carboxy-4-methyl-2-oxopentanoate + H+ + NADH  (cytosol)
   Genes: leuB

14. 2-Oxo-4-methyl-3-carboxypentanoate decarboxylation (OMCDC), EC 1.1.1.85
   3-Carboxy-4-methyl-2-oxopentanoate + H+ => 4-Methyl-2-oxopentanoate + CO2  (cytosol)
   Genes: thrL

15. 3-isopropylmalate dehydratase (IPPMIa), EC 4.2.1.33
   3-Carboxy-2-hydroxy-4-methylpentanoate <=> 2-Isopropylmaleate + H2O  (cytosol)
   Genes: leuD and leuC

16. L-threonine deaminase (THRD_L), EC 4.3.1.19
   L-Threonine => 2-Oxobutanoate + Ammonium  (cytosol)
   Genes: tdcB or ilvA